plakophilin 2
KEGG ortholog K12642
Symbol: PKP2

[Pathways]
* Cornified envelope formation (map04382)
* Cadherin signaling (map04519)
* Cytoskeleton in muscle cells (map04820)
* Arrhythmogenic right ventricular cardiomyopathy (map05412)

[Diseases]
* Arrhythmogenic right ventricular cardiomyopathy (H00293)

[Genes in model organisms]
* Homo sapiens (human): PKP2
* Mus musculus (house mouse): Pkp2
* Rattus norvegicus (rat): Pkp2
* Danio rerio (zebrafish): pkp2

[References]
* Mertens C et al. Plakophilins 2a and 2b: constitutive proteins of dual location in the karyoplasm and the desmosomal plaque. J Cell Biol 135:1009-25 (1996) PMID:8922383
* Kirchner F et al. Molecular insights into arrhythmogenic right ventricular cardiomyopathy caused by plakophilin-2 missense mutations. Circ Cardiovasc Genet 5:400-11 (2012) doi:10.1161/CIRCGENETICS.111.961854
